GADD45B: pathway-derived functional interactions
Reactome functional interaction network. Organism: Homo sapiens.

- GADD45B acts on [activation] MAP2K3, MAP2K6.
- GADD45B inhibits (-) [inhibition] CDC25C.
- GADD45B is acted on by [catalysis] TP53, TP63, TP73.
- GADD45B is acted on by [expression control] ESR1, NFKB1, PPARA, PPARD, PPARG, RARA, SMAD3, SMAD4.
- GADD45B is functionally linked, without direction, to [same complex, shared input] GTSE1, MAP3K4.